Candidate Homo sapiens genes, from OCR of the figure and alias matching: SLC17A1

Caption: The NAD+biosynthetic pathway. There are two NAD+ biosynthesis pathways; de novo and salvage. The starting point of the former is tryptophan; the latter, nicotinamide. bna, biosynthesis of nicotininc acid; namn, nicotinic acid mononucleotide; pnc1, pyridine nucleotide cycle 1; sir2, silent information regulator-2; npt1, nicotinate phosphoribosyl transferase 1; nma1, nicotinic acid mononucleotide adenyl transferase 1; qns1, NAD+ synthetase.
Paper: How Does Fusarium oxysporum Sense and Respond to Nicotinaldehyde, an Inhibitor of the NAD+ Salvage Biosynthesis Pathway?. Gautam Anand, et al. Front Microbiol. 2019;10:329. PMC6400851, F1
Pathway figure: The NAD+biosynthetic pathway
